Pathway: selenocysteinyl-tRNA(Sec) biosynthesis
Organism: Rickettsia rickettsii (strain Sheila Smith)

Class: Aminoacyl-tRNA biosynthesis

Sub-pathway: L-seryl-tRNA(Sec) from L-serine and tRNA(Sec)
Step 1 of 1: Serine--tRNA ligase, gene serS (A1G_06665), UniProt A8GTQ7, EC 6.1.1.11
  tRNA(Ser) + L-serine + ATP = L-seryl-tRNA(Ser) + AMP + diphosphate + H(+) [RHEA:12292]
  tRNA(Sec) + L-serine + ATP = L-seryl-tRNA(Sec) + AMP + diphosphate + H(+) [RHEA:42580]
  Location: Cytoplasm
  Evidence for the pathway: by sequence model
